Pcdhb11
Organism: Mus musculus

Receptors in cell-cell communication lists:
- Pcdhb11: listed by CellChatDB v2, ConnectomeDB2025; PCDH signalling; cell-cell contact; PMID 35253643, 32694982, 25171406
- Pcdhb6 (Protocadherin beta-6): listed by CellChatDB v2; PCDH signalling; cell-cell contact; PMID 35253643, 32694982
- Pcdhb8 (Protocadherin beta-8): listed by CellChatDB v2; PCDH signalling; cell-cell contact; PMID 35253643, 32694982